OptFlux repository model iMG746: genome-scale metabolic model of an organism that the file does not name

The model has 816 reactions, 718 metabolites and 750 genes. Metabolites by compartment: cytoplasm 642, extracellular 76.

Subsystems (reactions, genes):
- Vitamins Cofactor Biosynthesis: 114, 83
- Nucleotide Metabolism: 103, 62
- Transport: 92, 127
- Exchange: 75, 0
- Central Metabolism: 56, 78
- Lipid Cell Wall Metabolism: 54, 40
- Other: 34, 52
- Tyrosine Tryptophan and Phenylalanine Metabolism: 33, 36
- Methanogenesis: 26, 126
- Valine Leucine and Isoleucine Metabolism: 24, 25
- Coenzyme B Biosynthesis: 18, 10
- Tetrahydramethanopterin Biosynthesis: 17, 5
- Alanine and Aspartate Metabolism: 16, 22
- GlycolysisGluconeogenesis: 15, 23
- Histidine Metabolism: 14, 15
- Threonine and Lysine Metabolism: 14, 14
- Amino Acid Metabolism: 13, 17
- Methanofuran B Biosynthesis: 12, 0
- Glutamate metabolism: 9, 13
- Arginine and Proline Metabolism: 9, 8
- Citric Acid Cycle: 9, 12
- Methionine Metabolism: 8, 10
- Cysteine Metabolism: 8, 10
- Coenzyme A Biosynthesis: 8, 5
- Declorination: 8, 0
- Glutamine Metabolism: 7, 11
- Coenzyme M Biosynthesis: 6, 5
- Glycine and Serine Metabolism: 6, 9
- Glutamate Metabolism: 3, 5
- Nitrogen Metabolism: 3, 3
- Proline Biosynthesis: 2, 1

Biomass reaction Mb Biomass function: 0.002664 2-O-3-hydroxy-phytanyl-3-O-phytanyl-sn-glycero-l-phosphoethanolamine + 0.009966 2-O-3-hydroxy-phytanyl-3-O-phytanyl-sn-glycerol-1-phospho-3-sn-glycerol + 0.013321 2-O-3-hydroxyl-phytanyl-3-O-phytanyl-sn-glycero-1-phospho-myo-inositol + 0.011347 2-O-3-hydroxy-phytanyl-3-O-phytanyl-sn-glycero-l-phosphoserine + 0.0001 Acetyl-CoA + 0.004713 Adenosylcobalamin-HBI + 0.554639 L-Alanine + 0.000987 AMP + 0.319404 L-Arginine + 0.260299 L-Asparagine + 0.260299 L-Aspartate + 65.1821 ATP + 6e-06 Coenzyme-A + 0.000501 coenzyme-b + 0.020656 coenzyme-m + 0.13607 CTP + 0.09887 L-Cysteine + 0.032661 dATP + 0.021215 dCTP + 0.021215 dGTP + 0.000691 2-3-O-phytanyl-sn-glycero-1-phosphoethanolamine + 0.000691 2-3-di-O-phytanyl-sn-glycerol-1-phospho-3-sn-glycerol + 0.002664 2-3-O-phytanyl-sn-glycero-1-phospho-myo-inositol + 0.001283 2-3-O-phytanyl-sn-glycero-1-phosphoserine + 0.032661 dTTP + 5e-06 coenzyme-F390-adenosine + 5e-06 coenzyme-F390-guanosine + 4e-05 coenzyme-ferredoxin-420-2-oxidized + 3e-05 coenzyme-ferredoxin-420-3 + 0.000401 coenzyme-ferredoxin-420-4 + 0.000301 coenzyme-ferredoxin-420-5 + 1e-05 coenzyme-ferredoxin-420-6 + 1e-06 coenzyme-ferredoxin-420-7 + 0.002005 coenzyme-F430 + 0.015985 glucosaminyl-archaetidyl-myo-inositol + 0.284177 L-Glutamine + 0.284177 L-Glutamate + 0.661502 Glycine + 0.012681 Glycogen + 0.219251 GTP + 59.2249 H2O + 0.023664 tetrahydrosarcinapterin + 0.102324 L-Histidine + 0.004638 sym-Homospermidine + 0.313681 L-Isoleucine + 0.486456 L-Leucine + 0.370516 L-Lysine + 0.165967 L-Methionine + 0.02 methanofuran-b + 0.002206 Nicotinamide-adenine-dinucleotide + 0.0001 Nicotinamide-adenine-dinucleotide--reduced + 0.0001 Nicotinamide-adenine-dinucleotide-phosphate + 0.000401 Nicotinamide-adenine-dinucleotide-phosphate--reduced + 0.20001 L-Phenylalanine + 0.238689 L-Proline + 0.025852 Putrescine + 0.232966 L-Serine + 3e-06 Succinyl-CoA + 0.0001 5-6-7-8-Tetrahydrofolate + 0.273915 L-Threonine + 0.061374 L-Tryptophan + 0.148897 L-Tyrosine + 0.146924 UTP + 0.456953 L-Valine + 0.000576 galactan + 0.024837 Poly-aceyl-D-galactosamine + 0.015919 Poly-glucuronic acid => 64.998 ADP + 64.9982 H + 65 Phosphate + 0.788198 Diphosphate